# Sodium/potassium/calcium exchanger 1 (gene SLC24A1, UniProt Q28139, BMDBP02278)

Organism: Bos taurus
Type: enzyme
General function: Inorganic ion transport and metabolism
Specific function: Critical component of the visual transduction cascade, controlling the calcium concentration of outer segments during light and darkness. Light causes a rapid lowering of cytosolic free calcium in the outer segment of both retinal rod and cone photoreceptors and the light-induced lowering of calcium is caused by extrusion via this protein which plays a key role in the process of light adaptation. Transports 1 Ca(2+) and 1 K(+) in exchange for 4 Na(+) (By similarity).

## Associated metabolites
Potassium; Sodium